Organism: Homo sapiens
Source: miRTarBase
Content: experimentally tested microRNA to target interactions; genes are those of the organism named

Weak evidence from HITS-CLIP, PMID 19536157 (2):
- MTMR1 (myotubularin related protein 1)
- SLC35E2B (solute carrier family 35 member E2B)

Weak evidence from HITS-CLIP, PMID 22927820 (1):
TMEM186

Weak evidence from HITS-CLIP, PMID 23313552 (2):
CNDP1, IGF1R

Weak evidence from HITS-CLIP, PMID 23824327 (4):
GOSR1, ATP1B4, GK5, ZNF551

Weak evidence from PAR-CLIP, PMID 20371350 (1):
VAV3

Weak evidence from PAR-CLIP, PMID 22012620 (1):
CEP72

Weak evidence from PAR-CLIP, PMID 22291592 (2):
JMJD1C, TNFAIP2

Weak evidence from PAR-CLIP, PMID 26701625 (1):
AP1B1

microRNA: hsa-miR-6084
